OR2U1P (Homo sapiens): relations recorded in Comparative Toxicogenomics Database

OR2U1P is affected by 2,3,7,8-tetrachlorodibenzodioxine [PMID 26159488]; endosulfan [PMID 26159488].